Kinetic measurements of one enzymatic reaction
Homo sapiens: lipid-phosphate phosphatase (EC 3.1.3.76), EPHX2 (P34913). Source: Lysophosphatidic acids are new substrates for the phosphatase domain of soluble epoxide hydrolase (PMID 22217705).
  - forward direction; cofactor Mg2+; rate law Michaelis-Menten; recombinant; pH 7, 37 °C; concentration(Mg2+) 0.001 M, concentration(1-Arachidoylglycerol 3-phosphate) 1e-06 to 8e-05 M, Vmax 4.467e-07 ± 1.833e-08 mol s^-1 g^-1, Km(1-Arachidoylglycerol 3-phosphate) 5.3e-06 ± 1.6e-06 M, Vmax/Km(1-Arachidoylglycerol 3-phosphate) 0.085 l g^-1 s^-1

Reaction: H2O + 1-Arachidoylglycerol 3-phosphate <-> Phosphate + 1-Arachidoyl-sn-glycerol (SABIO-RK)